Organism: Xenopus laevis
Source: iPTMnet
Note: the organism is that of the substrates

Substrates (phosphorylation sites) (1):
- tp53.L (tumor protein p53 L homeolog): S129 (RLIMS-P); S190 (RLIMS-P); PMID 19121998

Enzyme: aurka-b
